Organism: Prochlorococcus marinus (strain AS9601)

Sub-pathway: biotin from 7,8-diaminononanoate
Step 2 of 2: Biotin synthase, gene bioB (A9601_11991), UniProt A2BRS2, EC 2.8.1.6
  (4R,5S)-dethiobiotin + (sulfur carrier)-SH + 2 reduced [2Fe-2S]-[ferredoxin] + 2 S-adenosyl-L-methionine = (sulfur carrier)-H + biotin + 2 5'-deoxyadenosine + 2 L-methionine + 2 oxidized [2Fe-2S]-[ferredoxin] [RHEA:22060]
  Cofactors: [4Fe-4S] cluster, [2Fe-2S] cluster
  Function: Catalyzes the conversion of dethiobiotin (DTB) to biotin by the insertion of a sulfur atom into dethiobiotin via a radical-based mechanism.
  Evidence for the pathway: by sequence model

Pathway: biotin biosynthesis (cofactor biosynthesis) in Prochlorococcus marinus (strain AS9601).
